Metabolic switch between MEP and MEC
Responses to Hypoxia and Endoplasmic Reticulum Stress Discriminate the Development of Vitreous and Floury Endosperms of Conventional Maize (Zea mays) Inbred Lines. Mathieu Gayral, et al. Front Plant Sci. 2017;8:557. PMC5390489, F5

Metabolic switch between MEP and MEC. Transcriptome pattern of genes involved in glycolysis, fermentation and TCA cycle in MEP (V) and MEC (F) at 15 and 20 DAP in flint and dent inbred lines. Right box lines represent MEP/MEC log2 expression ratio. Left box lines represent 20/15 DAP log2 expression ratio. For multigenic families, the results represent the mean of all genes. Genes ID and log2 ratio of all genes are listed in Table . Blue lines, amino acid synthesis pathway; PFK, phosphofructokinase; PFP, pyrophosphate-fructose-6-phosphate-1-phosphotransferase; ALD, fructose-bisphosphate aldolase; GAPDH, glyceraldehyde-3-phosphate dehydrogenase; PGK, phosphoglycerate kinase; PGM, phosphoglycerate mutase; ENO, enolase; PPDK, pyruvate orthophosphate dikinase; PK, pyruvate kinase; PDH, pyruvate; PEPC, phosphoenolpyruvate carboxylase; PEPCK, phosphoenolpyruvate carboxykinase; PDC, pyruvate decarboxylase; ADH, alcohol dehydrogenase; ALA-T, alanine aminotransferase; CTS, citrate synthase; ACO, aconitase; IDH, isocitrate dehydrogenase; OGDC, oxoglutarate dehydrogenase complex; SCS, succinyl-CoA synthetase; SDH, succinate dehydrogenase; FUM, fumarate hydratase; MDH, malate dehydrogenase; ME, malic enzyme; GOGAT, glutamate synthase; GAD, glutamate decarboxylase; GABA-T, γ-aminobutyric acid trans-aminase; SSADH, succinate-semialdehyde dehydrogenase.

Text mining of the figure suggests these Homo sapiens genes: GAPDH, PDC, PEPC, DAP
